Ortholog: matrix metalloproteinase-7 (matrilysin, uterine)
KEGG ortholog K01397
Symbol: MMP7
EC: 3.4.24.23

[Pathways]
- Wnt signaling pathway (map04310)
- Human T-cell leukemia virus 1 infection (map05166)

[Functional classification]
- KEGG Orthology (KO) > Brite Hierarchies > Protein families: metabolism > Peptidases and inhibitors
- Enzymes > 3. Hydrolases > 3.4  Acting on peptide bonds (peptidases) > 3.4.24  Metalloendopeptidases > 3.4.24.23  matrilysin
- Peptidases and inhibitors > Metallo peptidases > Family M10

[Genes in model organisms]
- Homo sapiens (human): MMP7
- Mus musculus (house mouse): Mmp7
- Rattus norvegicus (rat): Mmp7

[References]
- Fanjul-Fernandez M et al. Matrix metalloproteinases: evolution, gene regulation and functional analysis in mouse models. Biochim Biophys Acta 1803:3-19 (2010) doi:10.1016/j.bbamcr.2009.07.004
- Amalinei C et al. Biology of metalloproteinases. Rom J Morphol Embryol 48:323-34 (2007)
- Muller D et al. The collagenase gene family in humans consists of at least four members. Biochem J 253:187-92 (1988) PMID:2844164
